Glutathione S-transferase omega-like 2 (ECM4, YKR076W, UniProt P36156); also called Extracellular mutant protein 4

Organism: Saccharomyces cerevisiae S288C
EC: 2.5.1.18, 1.8.5.1
Location: Cytoplasm
General function: Posttranslational modification, protein turnover, chaperones
Specific function: Active as '1-Cys' thiol transferase against beta- hydroxyethyl disulfide (HED), as dehydroascorbate reductase and as dimethylarsinic acid reductase, while not active against the standard GST substrate 1-chloro-2,4-dinitrobenzene (CDNB). May be involved in cell wall organization and biogenesis

Pathways
Glutathione metabolism (PW002395); Glutathione metabolism (ec00480)

Metabolites
Glutathione

References
PMID 8196765, PMID 9335584, PMID 14562095, PMID 14562106, PMID 16709151, PMID 16936141